SND1
Type: protein
Organism: Homo sapiens
Identifier: Q7KZF4
Protein name: Staphylococcal nuclease domain-containing protein 1

Curated causal relations that act on it:
1. SREBF2 (Sterol regulatory element-binding protein 2) increases the expression of SND1 by transcriptional regulation.
  Evidence (PMID 29296233; Homo sapiens): These findings reveal that SREBP-2 and SREBP-1 bind to specific sites in SND1 promoter and regulate SND1 transcription in opposite ways; it is induced by SREBP-2 activating conditions and repressed by SREBP-1 overexpression.
2. SREBF1 (Sterol regulatory element-binding protein 1) represses the expression of SND1 by transcriptional regulation.
  Evidence (PMID 29296233; Homo sapiens): These findings reveal that SREBP-2 and SREBP-1 bind to specific sites in SND1 promoter and regulate SND1 transcription in opposite ways; it is induced by SREBP-2 activating conditions and repressed by SREBP-1 overexpression.